Acequinocyl: biotransformation pathway (enviPath, Eawag-Soil (single-step))

In the studied soils, acequinocyl was rapidly degraded. The DT50 values at 20°C ranged between 1.1 and 2.8 days. The DT50 value at 10°C (for a Clay loam soil was a bit higher (1.9 days) compared to the DT50 for the same soil at 20°C (1.0 days). In the studied non-sterile soils, acequinocyl was rapidly degraded. The major metabolite in soil extracts was R1 presumably formed by hydrolysis of the parent molecule. The maximum concentrations at any time point during the study in which R1 was determined in all treatments varied between 15.6 – 33.8% a.r. The second major metabolite was AKM-18, formed by the oxidation of R1. The maximum during the study was 13.4% a.r. in sand after 4 days, 21.9% a.r. in clay loam at 20°C after 2 days and 43.4% a.r. in clay loam at 20°C after 2 days. In sandy loam and silt loam, AKM-18 was not a major metabolite. The major degradation product overall was CO2. It is assumed that microbial action plays an important role in the degradation of acequinocyl, since R1 and AKM-18 were formed much more slowly in sterile soil, where CO2 was not formed at all.

Transformation steps:
1. CCCCCCCCCCCCC1=C(C(=O)C2=C(C=CC=C2)C1=O)OC(=O)C => CCCCCCCCCCCCC1=C(C(=O)C2=C(C=CC=C2)C1=O)O
2. CCCCCCCCCCCCC1=C(C(=O)C2=C(C=CC=C2)C1=O)O => CCCCCCCCCCCCC(=O)C(=O)C1=C(C=CC=C1)C(=O)O
3. CCCCCCCCCCCCC1=C(C(=O)C2=C(C=CC=C2)C1=O)O => C(CCC1=C(C(=O)C2=C(C=CC=C2)C1=O)O)CCC(=O)O
4. CCCCCCCCCCCCC(=O)C(=O)C1=C(C=CC=C1)C(=O)O => CBAA (C1=CC(=C(C=C1)C(=O)O)C(=O)C(=O)O)
5. C(CCC1=C(C(=O)C2=C(C=CC=C2)C1=O)O)CCC(=O)O => C1=CC2=C(C=C1)C(=O)C(=C(CCCC(=O)O)C2=O)O
6. CBAA (C1=CC(=C(C=C1)C(=O)O)C(=O)C(=O)O) => Phthalic acid (C1=CC(=C(C=C1)C(=O)O)C(=O)O)
7. C1=CC2=C(C=C1)C(=O)C(=C(CCCC(=O)O)C2=O)O => C1=CC2=C(C=C1)C(=O)C(=C(CC(=O)O)C2=O)O